Neuronal nicotinic acetylcholine receptor complex, alpha9
Organism: Rattus norvegicus
Complex Portal accession: CPX-228
Also called: neuronal nicotinic acetylcholine-gated receptor complex; neuronal nicotinic acetylcholine-gated cation channel complex; neuronal nicotinic acetylcholine-gated receptor-channel complex; neuronal nicotinic acetylcholine-gated ion channel complex; neuronal nicotinic cholinergic receptor complex, alpha9; neuronal acetylcholine receptor; alpha9; ionotropic acetylcholine receptor complex
Assembly: Homopentamer

A ligand-gated ion channel receptor complex that is sensitive to endogenous achetylcholine and exogenous antagonists like alpha-bungarotoxin. Contrary to classic nicotinic acetylcholine receptors nicotine blocks acetylcholine-evoked currents in alpha9 receptors giving these receptors a pharmacological profile unknown for any other nicotinic or muscarinic cholinergic receptor subtype. Ligand binding causes a conformational change of the receptor resulting in the formation of a pore that is permeable to Na+ and/or Ca2+ (inward) and K+ (outward) thereby depolarising the neuron. Upregulated by pro-inflammatory cytokines, like TNF-alpha. Mediates fast, short-lived synaptic transmission of neurotransmitters and is less active than the alpha9-alpha10 heteropentamer (CPX-224). Mainly found in peripheral nervous system and non-neuronal cells, esp. in the auditory system (mechanosensory hair, inner-ear tissue, the cochlea) but also in tonsils, immortalized B-cells, cultured T-cells and PBMCs, keratinocytes and in the pituitary gland. In the auditory system assembles, possibly with the alpha10 subunit, to form the receptor that mediates synaptic transmission between efferent olivocochlear cholinergic fibers which descend from the brainstem and hair cells of the cochlea.

Properties: Homopentamer. The alpha subunit always supplies the ‘plus’-side of the ligand binding interface and determines ligand affinity whilst any subunit can supply the ‘minus’-binding side which determines ligand selectivity. At least two ligand binding sides are present. Each subunit has four transmembrane domains and the transmembrane domains 2 line the channel influencing channel conductance and ion selectivity. Signal sequences guide cotranslational assembly in the ER membrane. Palmitoylation of cysteine residues during assembly influence cell-specific expression on the plasma membrane. N-linked, NH2-terminal glycosylation is required for insertion into the plasma membrane. Phosphorylation of the cytoplasmic loop regulates assembly, expression and function. MW ~290 kD for pentamer.

Gene Ontology: membrane depolarization (GO:0051899); nicotinic acetylcholine-gated receptor-channel complex (GO:0005892); acetylcholine-gated cation channel activity (GO:0022848); acetylcholine binding (GO:0042166); response to auditory stimulus (GO:0010996); regulation of nitric oxide metabolic process (GO:0080164)

Components:
1. Chrna9 processed chain (Neuronal acetylcholine receptor subunit alpha-9, UniProt P43144-PRO_0000000372), 5 copies

Ligands: acetylcholine (CHEBI:15355)
Evidence: biological system reconstruction evidence based on inference from background scientific knowledge used in manual assertion (ECO:0005547)
References: PMID 19126755, PMID 10353988, PMID 19481063, PMID 25460185, PMID 25193338